An enzyme class
Reactions measured:
- H2O + Arginine-4-nitroanilide <-> Arginine + 4-Nitroaniline
- H2O + Arg-4-methylcoumaryl-7-amide <-> L-Arginine + 7-Amino-4-methylcoumarin
- H2O + Ala-p-nitroanilide <-> Alanine + 4-Nitroaniline

EC 3.4.11.6, aminopeptidase B (SABIO-RK enzyme)
Other names: arylamidase II; arginine aminopeptidase; arginyl aminopeptidase; Cl--activated arginine aminopeptidase; cytosol aminopeptidase IV; L-arginine aminopeptidase
Class: Hydrolases > Acting on peptide bonds (peptide hydrolases) > Aminopeptidases